SLC27A6 (solute carrier family 27 (fatty acid transporter), member 6)
Signalling relations curated in SPIKE. Organism: Homo sapiens.

- Interacts with: CHD3 (IP) [PMID 16169070]; RACK1 (IP) [PMID 16169070]; TNFRSF10C (IP) [PMID 16169070]; VIM (IP) [PMID 16169070]; CUTC (IP) [PMID 16169070]